IMP biosynthesis via de novo pathway in Anaeromyxobacter sp. (strain Fw109-5)

Class: Purine metabolism

Sub-pathway: 5-amino-1-(5-phospho-D-ribosyl)imidazole from N(2)-formyl-N(1)-(5-phospho-D-ribosyl)glycinamide
Step 1 of 2: Phosphoribosylformylglycinamidine synthase subunit PurL, gene purL (Anae109_4362), UniProt A7HIJ4, EC 6.3.5.3
  N(2)-formyl-N(1)-(5-phospho-beta-D-ribosyl)glycinamide + L-glutamine + ATP + H2O = 2-formamido-N(1)-(5-O-phospho-beta-D-ribosyl)acetamidine + L-glutamate + ADP + phosphate + H(+) [RHEA:17129]
  Location: Cytoplasm
  Evidence for the pathway: by sequence model
Step 2 of 2: Phosphoribosylformylglycinamidine cyclo-ligase, gene purM (Anae109_2512), UniProt A7HDB7, EC 6.3.3.1
  2-formamido-N(1)-(5-O-phospho-beta-D-ribosyl)acetamidine + ATP = 5-amino-1-(5-phospho-beta-D-ribosyl)imidazole + ADP + phosphate + H(+) [RHEA:23032]
  Location: Cytoplasm
  Evidence for the pathway: by sequence model

Sub-pathway: 5-formamido-1-(5-phospho-D-ribosyl)imidazole-4-carboxamide from 5-amino-1-(5-phospho-D-ribosyl)imidazole-4-carboxamide (10-formyl THF route)
Step 1 of 1: Bifunctional purine biosynthesis protein PurH, gene purH (Anae109_1399), UniProt A7HA60, EC 2.1.2.3, 3.5.4.10
  (6R)-10-formyltetrahydrofolate + 5-amino-1-(5-phospho-beta-D-ribosyl)imidazole-4-carboxamide = 5-formamido-1-(5-phospho-D-ribosyl)imidazole-4-carboxamide + (6S)-5,6,7,8-tetrahydrofolate [RHEA:22192]
  IMP + H2O = 5-formamido-1-(5-phospho-D-ribosyl)imidazole-4-carboxamide [RHEA:18445]
  Evidence for the pathway: by sequence model

Sub-pathway: IMP from 5-formamido-1-(5-phospho-D-ribosyl)imidazole-4-carboxamide
Step 1 of 1: Bifunctional purine biosynthesis protein PurH, gene purH (Anae109_1399), UniProt A7HA60, EC 2.1.2.3, 3.5.4.10
  (6R)-10-formyltetrahydrofolate + 5-amino-1-(5-phospho-beta-D-ribosyl)imidazole-4-carboxamide = 5-formamido-1-(5-phospho-D-ribosyl)imidazole-4-carboxamide + (6S)-5,6,7,8-tetrahydrofolate [RHEA:22192]
  IMP + H2O = 5-formamido-1-(5-phospho-D-ribosyl)imidazole-4-carboxamide [RHEA:18445]
  Evidence for the pathway: by sequence model
